# Congenital motor nystagmus (CMN)
KEGG disease H00776
Also called: Idiopathic congenital nystagmus (ICN)
Category: Nervous system disease

Nystagmus is an eye movement disorder in which one or both eyes are in constant movement. Nystagmus that occurs independent of these known ocular or systemic diseases is referred to as congenital motor nystagmus (CMN) or idiopathic congenital nystagmus (ICN). It can be inherited as an autosomal dominant, an autosomal recessive, or an X-linked trait. At least six genetic loci for CMN have been suggested, including three loci for autosomal dominant CMN, and three loci for X-linked CMN. A variety of mutations in the FRMD7 gene have been identified in many families with an X-linked recessive pattern. Another mutation associated with X-linked CMN is GPR143.

## Genes
(NYS1) FRMD7 (FERM domain containing 7)
(NYS6) GPR143 (G protein-coupled receptor 143)
(NYS8) ROBO1 (roundabout guidance receptor 1)

## Pathways
IGSF CAM signaling (hsa04517)

## Networks
IgSF CAM signaling (nt06546)

## Classification
Human diseases in ICD-11 classification > 09 Diseases of the visual system > Strabismus or ocular motility disorders > 9C84  Nystagmus
Pathway-based classification of diseases > Cellular processes > nt06546  IgSF CAM signaling

## Cross-references
ICD-11: 9C84.1
MeSH: C537853 C580539
OMIM: 310700 300814 257400

## References
Xiao X et al. A novel locus for autosomal dominant congenital motor nystagmus mapped to 1q31-q32.2 between D1S2816 and D1S2692. Hum Genet 131:697-702 (2012) doi:10.1007/s00439-011-1113-7
Schorderet DF et al. Novel mutations in FRMD7 in X-linked congenital nystagmus. Mutation in brief #963. Online. Hum Mutat 28:525 (2007) PMID:17397053 [NYS1]
Hu J et al. A novel GPR143 splicing mutation in a Chinese family with X-linked congenital nystagmus. Mol Vis 17:715-22 (2011) PMID:21423867 [NYS6]
Huang Y et al. Novel dominant and recessive variants in human ROBO1 cause distinct neurodevelopmental defects through different mechanisms. Hum Mol Genet 31:2751-2765 (2022) PMID:35348658 [NYS8]
